Organism: Homo sapiens

Regulation collected from pathway and interaction resources:
1. AURKB (Aurora kinase B) activates [this gene product] [HPRD, NCI-PID, PhosphoNetworks, PhosphoPoint, PhosphoSite, RLIMS-P, SIGNOR, Wang, dbPTM, iPTMnet, phosphoELM; PMID 10464286, 10469656, 12789343, 14722118, 15130946, 15537652, 16179389, 11350965, 11856369, 12082625, 12588998, 14583461, 16222244, 28137420, 12560483, 15681610, 15684425, 15851689, 16185088, 17924679, 19007248]
2. PRKACA (cAMP-dependent protein kinase catalytic subunit alpha) activates [this gene product] [HPRD, PhosphoSite, SIGNOR, iPTMnet, phosphoELM; PMID 10464286, 12789343, 12805238, 12912980, 14583461, 14722118, 15249581, 15308689, 15537652, 15632059, 15851689, 16185088]
3. CARM1 (Histone-arginine methyltransferase CARM1) acts on [this gene product] [HINT, HPRD, dbPTM; PMID 26551522, 11751582, 15345777, 15471871, 16497732]
4. EHMT2 (Histone-lysine N-methyltransferase EHMT2) acts on [this gene product] [HINT, HPRD, SPIKE, dbPTM; PMID 33961781, 16189514, 17145710, 17194708, 22387026]
5. CBX5 (Chromobox protein homolog 5) activates [this gene product] [HINT, IntAct, Lit-BM-17, SIGNOR; PMID 19834512, 33961781, 17403666, 19111658]
6. MAPK9 (Mitogen-activated protein kinase 9) acts on [this gene product] [HPRD, HPRD-phos, PhosphoPoint, PhosphoSite, SIGNOR, iPTMnet, phosphoELM; PMID 11278789, 20068231, 12917630, 15994958]
7. RPS6KA5 (Ribosomal protein S6 kinase alpha-5) inhibits (majority of sources) or activates [this gene product] [SIGNOR, Wang, iPTMnet; PMID 10464286, 14625384, 15994958, 18508628]
8. MAPK1 (Mitogen-activated protein kinase 1) acts on [this gene product] [SIGNOR, phosphoELM; PMID 11278789, 12917630, 15994958]
9. MAPK14 (Mitogen-activated protein kinase 14) acts on [this gene product] [SIGNOR, phosphoELM; PMID 11278789, 12917630, 10806218]
10. MAPK3 (Mitogen-activated protein kinase 3) acts on [this gene product] [SIGNOR, phosphoELM; PMID 11278789, 12917630, 15994958]
11. MAPK8 (Mitogen-activated protein kinase 8) acts on [this gene product] [SIGNOR, phosphoELM; PMID 11278789, 12917630, 15994958]
12. RPS6KA1 (Ribosomal protein S6 kinase alpha-1) inhibits [this gene product] [SIGNOR, iPTMnet; PMID 10464286, 14625384, 15994958]
13. RPS6KA3 (Ribosomal protein S6 kinase alpha-3) inhibits [this gene product] [SIGNOR, iPTMnet; PMID 10464286, 14625384, 15994958]
14. CHUK (Inhibitor of nuclear factor kappa-B kinase subunit alpha) acts on [this gene product] [InnateDB, SIGNOR; PMID 17643371, 12588998]
15. KAT2B (Histone acetyltransferase KAT2B) inhibits [this gene product] [HPRD, SIGNOR; PMID 15616580, 34811519]
16. PAK1 (Serine/threonine-protein kinase PAK 1) acts on [this gene product] [InnateDB, Sparser; PMID 12151336, 15642175]
17. RBBP4 (Histone-binding protein RBBP4) inhibits [this gene product] [HINT, Wang; PMID 19410545, 33961781]
18. SIRT7 (NAD-dependent protein deacetylase sirtuin-7) activates [this gene product] [SIGNOR; PMID 22722849, 30653310]
19. ZMYND11 (Zinc finger MYND domain-containing protein 11) activates [this gene product] [Lit-BM-17, SIGNOR; PMID 24590075, 24675531]
20. AKT1 (RAC-alpha serine/threonine-protein kinase) inhibits [this gene product] [SIGNOR, iPTMnet; PMID 12588998]
21. ASH2L+DPY30+KMT2A+RBBP5+SETD1A+SETD1B+WDR5 complex inhibits [this gene product] [SIGNOR; PMID 24680668]
22. ASH2L+DPY30+KMT2C+RBBP5+SETD1A+SETD1B+WDR5 complex inhibits [this gene product] [SIGNOR; PMID 34156443]
23. ASH2L+DPY30+KMT2D+RBBP5+SETD1A+SETD1B+WDR5 complex inhibits [this gene product] [SIGNOR; PMID 24680668]
24. ASH2L+SETD1A+WDR5 complex inhibits [this gene product] [SIGNOR; PMID 12670868]
25. ATXN7+ATXN7L3+ENY2+KAT2A+KAT2B+SGF29+SUPT20H+SUPT3H+SUPT7L+TADA1+TADA2B+TADA3+TAF10+TAF12+TAF1A+TAF2+TAF5L+TAF6L+TAF8+TAF9+TRRAP+USP22 complex inhibits [this gene product] [SIGNOR; PMID 34811519]
26. BAZ2B (Bromodomain adjacent to zinc finger domain protein 2B) inhibits [this gene product] [SIGNOR; PMID 31999386]
27. CABIN1+HIRA+UBN1 complex activates [this gene product] [SIGNOR; PMID 30285846]
28. CABIN1+HIRA+UBN2 complex activates [this gene product] [SIGNOR; PMID 30285846]
29. CBX1 (Chromobox protein homolog 1) activates [this gene product] [SIGNOR; PMID 19111658]
30. CBX3 (Chromobox protein homolog 3) activates [this gene product] [SIGNOR; PMID 19111658]
31. CCNC+CDK8+MED12+MED13+MED13L complex inhibits [this gene product] [SIGNOR; PMID 18418385]
32. CDK8 (Cyclin-dependent kinase 8) inhibits [this gene product] [SIGNOR; PMID 18418385]
33. CHD2 (ATP-dependent chromatin remodeler CHD2) activates [this gene product] [SIGNOR; PMID 26895424]
34. CHEK1 (Serine/threonine-protein kinase Chk1) inhibits [this gene product] [PhosphoSite, SIGNOR, iPTMnet; PMID 18243098]
35. CREBBP+EP300 complex inhibits [this gene product] [SIGNOR; PMID 21131905]
36. DYRK3 (Dual specificity tyrosine-phosphorylation-regulated kinase 3) acts on [this gene product] [PhosphoSite; PMID 10644696]
37. EP300 (Histone acetyltransferase p300) inhibits [this gene product] [SIGNOR; PMID 21131905]
38. FYN (Tyrosine-protein kinase Fyn) inhibits [this gene product] [HPRD, PhosphoSite, SIGNOR, iPTMnet, phosphoELM; PMID 15537652]
39. HDAC1+MORF4L1+PHF12+SIN3B complex inhibits [this gene product] [SIGNOR; PMID 21041482]
40. JMJD1C (Jumonji domain-containing protein 1C) inhibits [this gene product] [SIGNOR; PMID 32034158]
41. KAT2A (Histone acetyltransferase KAT2A) inhibits [this gene product] [SIGNOR; PMID 34811519]
42. KDM1A (Lysine-specific histone demethylase 1A) activates [this gene product] [SIGNOR; PMID 15620353]
43. KDM3A (Lysine-specific demethylase 3A) activates [this gene product] [SIGNOR; PMID 16603237]
44. KDM3B (Lysine-specific demethylase 3B) inhibits [this gene product] [SIGNOR; PMID 16603237]
45. KDM4C (Lysine-specific demethylase 4C) inhibits [this gene product] [SIGNOR; PMID 29207681]
46. KDM5A (Lysine-specific demethylase 5A) activates [this gene product] [SIGNOR; PMID 30246379]
47. KDM5B (Lysine-specific demethylase 5B) activates [this gene product] [SIGNOR; PMID 30246379]
48. KDM5D (Lysine-specific demethylase 5D) activates [this gene product] [SIGNOR; PMID 30246379]
49. P2RY2 (P2Y purinoceptor 2) activates [this gene product] [SIGNOR; PMID 30246379]
50. PHF2 (Lysine-specific demethylase PHF2) activates (majority of sources) or inhibits [this gene product] [SIGNOR; PMID 21532585]
51. SETD1B (Histone-lysine N-methyltransferase SETD1B) inhibits [this gene product] [SIGNOR; PMID 32546568]
52. SETD5 (Histone-lysine N-methyltransferase SETD5) activates [this gene product] [SIGNOR; PMID 31515109]
53. SETDB2 (Histone-lysine N-methyltransferase SETDB2) activates [this gene product] [SIGNOR; PMID 20404330]
54. SLBP (Histone RNA hairpin-binding protein) activates [this gene product] [SIGNOR; PMID 19155325]
55. Signalling regulators without a cited paper, each activates [this gene product]: AURKC, INCENP, NPY4R, PPP2R5D [Wang]; H3C3 [KEGG-MEDICUS]
56. Signalling regulators without a cited paper, each acts on [this gene product]: DYRK1B, DYRK2 [PhosphoSite]; ERBB2 [PhosphoPoint]; JAK2 [iPTMnet]
57. Signalling regulators without a cited paper, each inhibits [this gene product]: EED, EZH2, HDAC1, HDAC2, RBBP7, SIRT1, SUZ12, YY1 [Wang]
58. FOXP3 (Forkhead box protein P3) regulates transcription of [this gene product] [HTRIdb; PMID 20554955]
59. hsa-miR-1-3p targets the mRNA of [this gene product] [miRecords; PMID 15685193]
60. hsa-miR-125b targets the mRNA of [this gene product] [miRecords; PMID 18056640]
61. hsa-miR-1285 targets the mRNA of [this gene product] [ncRDeathDB; PMID 25764126]
62. hsa-miR-128a targets the mRNA of [this gene product] [ncRDeathDB; PMID 25764126]
63. hsa-miR-15a-5p targets the mRNA of [this gene product] [miRecords; PMID 18362358]
64. hsa-miR-16 targets the mRNA of [this gene product] [miRecords; PMID 18362358]
65. Acetylation at Lys10 by KAT2A [SIGNOR; PMID 34811519]; KAT2B [SIGNOR; PMID 34811519]; TAF10 [SIGNOR; PMID 34811519]; SUPT3H [SIGNOR; PMID 34811519]; ATXN7L3 [SIGNOR; PMID 34811519]; TADA2B [SIGNOR; PMID 34811519]; USP22 [SIGNOR; PMID 34811519]; SUPT7L [SIGNOR; PMID 34811519]; TAF1A [SIGNOR; PMID 34811519]; TAF8 [SIGNOR; PMID 34811519]; TAF6L [SIGNOR; PMID 34811519]; TAF5L [SIGNOR; PMID 34811519]; TADA3 [SIGNOR; PMID 34811519]; ENY2 [SIGNOR; PMID 34811519]; TRRAP [SIGNOR; PMID 34811519]; ATXN7 [SIGNOR; PMID 34811519]; TAF2 [SIGNOR; PMID 34811519]; TAF12 [SIGNOR; PMID 34811519]; TAF9 [SIGNOR; PMID 34811519]; TADA1 [SIGNOR; PMID 34811519]; SGF29 [SIGNOR; PMID 34811519]; SUPT20H [SIGNOR; PMID 34811519]
66. Demethylation at Lys10 by KDM4C [SIGNOR; PMID 29207681]; KDM3A [SIGNOR; PMID 16603237]; PHF2 [SIGNOR; PMID 21532585]; KDM3B [SIGNOR; PMID 16603237]; JMJD1C [SIGNOR; PMID 32034158]
67. Phosphorylation at Ser11 by AURKB [HPRD, KEA, NCI-PID, PhosphoNetworks, PhosphoSite, SIGNOR, dbPTM, phosphoELM; PMID 10469656, 12789343, 14722118, 15130946, 15537652, 16179389, 10464286, 11350965, 11856369, 12082625, 12588998, 14583461, 16222244, 12560483, 15681610, 15851689, 16185088]; RPS6KA5 [SIGNOR; PMID 10464286, 14625384, 15994958, 18508628]; RPS6KA1 [SIGNOR; PMID 10464286, 14625384, 15994958]; RPS6KA3 [SIGNOR; PMID 10464286, 14625384, 15994958]; PRKACA [HPRD, PhosphoSite, SIGNOR, phosphoELM; PMID 10464286]; AKT1 [SIGNOR; PMID 12588998]; FYN [HPRD, PhosphoSite, SIGNOR, phosphoELM; PMID 15537652]; MED13 [SIGNOR; PMID 18418385]; MED13L [SIGNOR; PMID 18418385]; MED12 [SIGNOR; PMID 18418385]; CCNC [SIGNOR; PMID 18418385]; CDK8 [SIGNOR; PMID 18418385]; CHUK [SIGNOR; PMID 12588998]
68. Phosphorylation at Thr12 by CHEK1 [SIGNOR; PMID 18243098]
69. Acetylation at Lys15 by KAT2A [SIGNOR; PMID 34811519]; KAT2B [SIGNOR; PMID 34811519]; TAF10 [SIGNOR; PMID 34811519]; SUPT3H [SIGNOR; PMID 34811519]; ATXN7L3 [SIGNOR; PMID 34811519]; TADA2B [SIGNOR; PMID 34811519]; USP22 [SIGNOR; PMID 34811519]; SUPT7L [SIGNOR; PMID 34811519]; TAF1A [SIGNOR; PMID 34811519]; TAF8 [SIGNOR; PMID 34811519]; TAF6L [SIGNOR; PMID 34811519]; TAF5L [SIGNOR; PMID 34811519]; TADA3 [SIGNOR; PMID 34811519]; ENY2 [SIGNOR; PMID 34811519]; TRRAP [SIGNOR; PMID 34811519]; ATXN7 [SIGNOR; PMID 34811519]; TAF2 [SIGNOR; PMID 34811519]; TAF12 [SIGNOR; PMID 34811519]; TAF9 [SIGNOR; PMID 34811519]; TADA1 [SIGNOR; PMID 34811519]; SGF29 [SIGNOR; PMID 34811519]; SUPT20H [SIGNOR; PMID 34811519]
70. Methylation at Arg18 by CARM1 [dbPTM; PMID 15345777, 15471871, 16497732]
71. Deacetylation at Lys19 by SIRT7 [SIGNOR; PMID 22722849]
72. Acetylation at Lys28 by EP300 [SIGNOR; PMID 21131905]; CREBBP [SIGNOR; PMID 21131905]
73. Phosphorylation at Ser29 by AURKB [HPRD, KEA, NCI-PID, PhosphoNetworks, PhosphoSite, dbPTM, phosphoELM; PMID 10464286, 14722118, 11350965, 11856369, 12082625, 16222244, 15681610, 15684425, 15851689, 16185088, 17924679, 19007248]; MAPK9 [HPRD, KEA, PhosphoSite, SIGNOR, phosphoELM; PMID 11278789, 20068231, 12917630, 15994958]; MAPK3 [KEA, SIGNOR; PMID 11278789, 12917630, 15994958]; MAPK1 [KEA, SIGNOR; PMID 11278789, 12917630, 15994958]; MAPK8 [KEA, SIGNOR; PMID 11278789, 12917630, 15994958]; MAPK14 [KEA; PMID 11278789, 12917630]; RPS6KA5 [SIGNOR; PMID 18508628]; PRKACA [HPRD, PhosphoSite, phosphoELM]
74. Phosphorylation at Ser32 by CHEK1 [PhosphoSite]
75. Deacetylation at Lys37 by SIRT7 [SIGNOR; PMID 30653310]
76. Demethylation at Lys37 by KDM4C [SIGNOR; PMID 29207681]
77. Methylation at Lys37 by SETD5 [SIGNOR; PMID 31515109]
78. Deacetylation at Lys38 by SIRT7 [SIGNOR; PMID 30653310]
79. Phosphorylation at Thr46 by DYRK1B [PhosphoSite]; DYRK2 [PhosphoSite]; DYRK3 [PhosphoSite]
80. Methylation at Lys57 by EHMT2 [dbPTM; PMID 17194708, 22387026]
81. Methylation at Lys80 by DOT1L [SIGNOR; PMID 12123582]
82. Binding partners, no direction known: ASF1A [HINT, HPRD; PMID 15664198, 23075851, 33961781]; ASF1B [HINT, HPRD, IntAct; PMID 15664198, 23075851, 26167883, 33961781, 35489058, 35870648]; ATRX [HINT, Lit-BM-17; PMID 20211137, 21666679, 25538301, 33961781, 20110566, 20504901, 20651253, 24530302]; BPTF [HINT, HPRD, Lit-BM-17; PMID 16728978, 20953165, 16728976]; CBX4 [DIP, Lit-BM-17; PMID 18927235, 26496610]; CHAF1A [HINT, IntAct; PMID 23075851, 33961781]; DAXX [HINT, HuRI, IntAct, Lit-BM-17; PMID 20211137, 20504901, 20651253, 23075851, 23142979, 24209620, 24530302, 27581705, 27626385, 33961781, 32296183]; DNMT3A [HINT, IntAct, Lit-BM-17; PMID 19834512, 25383530]; [this gene product] [DIP, HINT; PMID 23075851, 21636898, 26167883, 26551522, 27358293, 28374988, 30287617, 30733384, 31519882, 32911480, 34569136, 35870648, 35981082, 37120012, 37757444, 37981206]; H4C6 [HINT, IntAct; PMID 21636898, 23075851, 23142979, 24183680, 25408271, 26167883, 27338793, 27358293, 27581705, 28374988, 30287617, 30733384, 31519882, 32911480, 33857403, 35489058, 35870648, 35981082, 37120012, 37757444, 37981206]; HIRA [BioGRID, HINT, HPRD; PMID 20211137, 19410545, 24209620, 33961781, 9731536]; MLLT3 [HINT, Lit-BM-17; PMID 25417107]; PARP1 [BioGRID, HINT; PMID 20525793, 28190768]; SUPT16H [HINT, HPRD; PMID 15616580, 33961781]; UBN1 [BioGRID, HINT; PMID 26159857, 33961781]

Intercellular roles and location: ecm, intracellular

Target: H3-3B
Identifier: P84243
Protein name: Histone H3.3